MNXR99093: Fatty-acyl-ACP hydrolase

Reaction: (9E)-tetradecenoic acid + acyl carrier protein = Cis-tetradec-7-enoyl-[acyl-carrier protein] (n-C14:1) + H2O
Not balanced or not checked.
EC numbers: 3.1.2.14 (oleoyl-[acyl-carrier-protein] hydrolase)

The same reaction in each source database:
- BiGG FA141ACPHi (Fatty-acyl-ACP hydrolase): Acyl carrier protein + H+ + Tetradecenoate (n-C14:1) = H2O H2O + Cis-tetradec-7-enoyl-[acyl-carrier protein] (n-C14:1)
